Ortholog: squash
KEGG ortholog K18414
Symbol: SQU

Functional classification
KEGG Orthology (KO) > Brite Hierarchies > Protein families: genetic information processing > Chromosome and associated proteins
Chromosome and associated proteins > Eukaryotic type > Gene silencing > piRNA pathway

Genes in model organisms
Drosophila melanogaster (fruit fly): squ

References
Pane A et al. zucchini and squash encode two putative nucleases required for rasiRNA production in the Drosophila germline. Dev Cell 12:851-62 (2007) PMID:17543859
